Pathway figure: Type secretion systems (TSSs) and other virulence factors in Xanthomonas species
Paper: Xanthomonas spp. Infecting Araceae and Araliaceae: Taxonomy, Phylogeny, and Potential Virulence Mechanisms. Shu-Cheng Chuang, et al. Biology (Basel). 2025 Jul;14(7). PMC12292232, F5

Caption: Schematic representation of type secretion systems (TSSs) and other virulence factors in Xanthomonas species. The T1SS serves primarily to transport various antimicrobial compounds directly from the cytoplasm to the extracellular environment [83,99]. The T2SS is a specialized secretory pathway used to export plant-cell-wall-degrading enzymes (CWDEs) as well as toxins into the extracellular space [100]. The T3SS bridges the inner and outer membranes in order to inject or translocate T3SS effector proteins directly into plant and animal cells [83,101,102,103]. The T4SS is used for bacterial conjugation and the transfer of proteins/effectors, DNA, or protein–DNA complexes from bacteria to prokaryotic or eukaryotic target cells [81,104]. The T5SS is primarily involved in exporting proteins, such as adhesins, which is crucial for host colonization and the establishment of infections in plant tissues [105]. The T6SS has been associated with contact-dependent interbacterial antagonism in Xanthomonas [106,107]. Moreover, the versatile T6SS also secretes virulence factors in eukaryotic hosts [108,109]. EPS/Xanthan Gum is important for the biofilm matrix, enabling the pathogen to tolerate environmental stress and protect against other microbes [84]. LPS protects bacteria from many toxic compounds and is recognized as pathogen-associated molecular patterns (PAMPs) during interactions with plants [80,94]
